Protein Modification 2 (Mouse)
GO-CAM causal activity model. Organism: Mus musculus.

Activities in causal order:
1. enzyme inhibitor activity, enabled by Sumf2 [PMID 15962010]
   input: Sumf1 [PMID 15962010]
   occurs in: endoplasmic reticulum lumen [PMID 15962010]
   part of: regulation of biological process [PMID 15962010]
   directly negatively regulates (-) step 2 (Sumf1 formylglycine-generating oxidase activity) [PMID 15962010]

2. formylglycine-generating oxidase activity, enabled by Sumf1 [PMID 12757706]
   NAD(1-) + L-cysteine residue => hydrosulfide + NADH(2-) + L-3-oxoalanine residue
   occurs in: endoplasmic reticulum lumen [PMID 15962010]
   part of: post-translational protein modification [PMID 12757706]
   directly positively regulates (+) sulfuric ester hydrolase activity [PMID 12757706]

3. regulation of biological process
   negatively regulates (-) post-translational protein modification [PMID 15962010]

Gene products: Sumf1, Sumf2